1,4-cineole + reduced [NADPH--hemoprotein reductase] + O2 = 2-exo-hydroxy-1,4-cineole + oxidized [NADPH--hemoprotein reductase] + H2O + H(+)
Rhea reaction RHEA:49160

Left side:
- 1,4-cineole: CHEBI:80788; formula C10H18O, charge 0; SMILES CC(C)[C@]12CC[C@](C)(CC1)O2
- reduced [NADPH--hemoprotein reductase]: GENERIC:11964; reactive part FMNH2 (CHEBI:57618)
- O2 [dioxygen]: CHEBI:15379; formula O2, charge 0; SMILES O=O
Right side:
- 2-exo-hydroxy-1,4-cineole: CHEBI:90956; formula C10H18O2, charge 0; SMILES CC(C)[C@@]12CC[C@@](C)(O1)[C@@H](O)C2
- oxidized [NADPH--hemoprotein reductase]: GENERIC:11965; reactive part FMN (CHEBI:58210)
- H2O [water]: CHEBI:15377; formula H2O, charge 0; SMILES O
- H(+) [hydron]: CHEBI:15378; formula H, charge 1; SMILES [H+]
Reaction SMILES (left to right): CC(C)[C@]12CC[C@](C)(CC1)O2.CC1=C(C)C=C2C(=C1)NC1=C(NC(=O)NC1=O)N2C[C@H](O)[C@H](O)[C@H](O)COP(=O)([O-])[O-].O=O>>CC(C)[C@@]12CC[C@@](C)(O1)[C@@H](O)C2.CC1=C(C)C=C2C(=C1)/N=C1/C(=O)[N-]C(=O)N=C1N2C[C@H](O)[C@H](O)[C@H](O)COP(=O)([O-])[O-].[H]O[H].[H+]
Status: approved, chemically balanced.

Enzymes curated in Swiss-Prot (3 proteins, 1 organisms):
- Homo sapiens (Human): CYP3A4, Cytochrome P450 3A4 (P08684; experimental; PMID:11695850); CYP2A6, Cytochrome P450 2A6 (P11509; experimental; PMID:11695850); CYP2B6, Cytochrome P450 2B6 (P20813; physiological direction left-to-right; experimental; PMID:11695850)

Literature: PMID:11695850
